Reaction: L-Methionine + S-Adenosyl-L-methionine <-> S-Adenosyl-L-homocysteine + S-Methyl-L-methionine (SABIO-RK)
KEGG Reaction: R00649
MetaNetX Reaction: MNXR106626
Rhea Reaction: 13764 13763 13762 13761
MetaCyc Reaction: METHIONINE-S-METHYLTRANSFERASE-RXN

Wollastonia biflora: methionine S-methyltransferase (EC 2.1.1.12), MMT1 (Q9SWR3). Source: Purification and properties of S-adenosyl-L-methionine:L-methionine S-methyltransferase from Wollastonia biflora leaves (PMID 7673218).
  - S-Adenosyl-L-methionine + L-Methionine => S-Adenosyl-L-homocysteine + S-Methyl-L-methionine; tissue leaf; rate law Ordered Bi Bi; pH 7.2, 25 °C; concentration(S-Adenosyl-L-methionine) 1e-05 to 0.0005 M, Km(L-Methionine) 0.00014 ± 1.8e-05 M, concentration(L-Methionine) 0.0001 to 0.001 M, Ki(S-Adenosyl-L-methionine) 0.000125 ± 2.5e-05 M, Km(S-Adenosyl-L-methionine) 3.4e-05 ± 5e-06 M, Vmax 2.66e-06 ± 1e-07 katal g^-1
  - S-Adenosyl-L-methionine + L-Methionine => S-Methyl-L-methionine + S-Adenosyl-L-homocysteine; tissue leaf; rate law Competitive product inhibition; pH 7.2, 25 °C; concentration(S-Adenosyl-L-homocysteine) 0 to 5e-05 M, Vmax 2.66e-06 ± 1e-07 katal g^-1, concentration(L-Methionine) 0.0001 M, concentration(S-Adenosyl-L-methionine) 1e-05 to 0.0001 M, Ki(S-Adenosyl-L-homocysteine) 1.3e-05 ± 1e-06 M, Km(S-Adenosyl-L-methionine) 3.4e-05 ± 5e-06 M
  - S-Adenosyl-L-methionine + L-Methionine => S-Methyl-L-methionine + S-Adenosyl-L-homocysteine; tissue leaf; rate law Noncompetitive product inhibition; pH 7.2, 25 °C; Km(S-Adenosyl-L-methionine) 3.4e-05 ± 5e-06 M, Vmax 2.66e-06 ± 1e-07 katal g^-1, Ki(S-Methyl-L-methionine) 0.000463 ± 8.2e-05 M, concentration(S-Methyl-L-methionine) 0 to 0.0004 M, concentration(L-Methionine) 0.0001 M, concentration(S-Adenosyl-L-methionine) 1e-05 to 0.0001 M, Ki(S-Methyl-L-methionine) 0.000445 ± 5.4e-05 M
  - S-Adenosyl-L-methionine + L-Methionine => S-Adenosyl-L-homocysteine + S-Methyl-L-methionine; tissue leaf; rate law Uncompetitive product inhibition; pH 7.2, 25 °C; concentration(S-Adenosyl-L-methionine) 1e-05 to 0.0001 M, Km(S-Adenosyl-L-methionine) 3.4e-05 ± 5e-06 M, Ki(S-Methyl-L-methionine) 0.000226 ± 1.7e-05 M, concentration(L-Methionine) 0.001 M, Vmax 2.66e-06 ± 1e-07 katal g^-1, concentration(S-Methyl-L-methionine) 0 to 0.0005 M
  - S-Adenosyl-L-methionine + L-Methionine => S-Adenosyl-L-homocysteine + S-Methyl-L-methionine; tissue leaf; rate law Noncompetitive product inhibition; pH 7.2, 25 °C; concentration(S-Adenosyl-L-homocysteine) 0 to 5e-05 M, concentration(S-Adenosyl-L-methionine) 2e-05 M, Vmax 2.66e-06 ± 1e-07 katal g^-1, Km(L-Methionine) 0.00014 ± 1.8e-05 M, Ki(S-Adenosyl-L-homocysteine) 2e-05 ± 6e-06 M, concentration(L-Methionine) 0.0001 to 0.0006 M, Ki(S-Adenosyl-L-homocysteine) 1.6e-05 ± 3e-06 M
  - S-Adenosyl-L-methionine + L-Methionine => S-Adenosyl-L-homocysteine + S-Methyl-L-methionine; tissue leaf; rate law Noncompetitive product inhibition; pH 7.2, 25 °C; concentration(S-Methyl-L-methionine) 0 to 0.0004 M, Ki(S-Methyl-L-methionine) 0.000382 ± 4.1e-05 M, concentration(S-Adenosyl-L-methionine) 2e-05 M, Ki(S-Methyl-L-methionine) 0.000532 ± 8.9e-05 M, concentration(L-Methionine) 0.0001 to 0.001 M, Km(L-Methionine) 0.00014 ± 1.8e-05 M, Vmax 2.66e-06 ± 1e-07 katal g^-1